RBFOX2 (RNA binding protein, fox-1 homolog (C. elegans) 2)
Signalling relations curated in SPIKE. Organism: Homo sapiens.

- Interacts with: ATXN1 (IP) [PMID 16713569]; RERE (IP) [PMID 16713569]; GLIS2 (Y2H) [PMID 17289029]; RHOXF2 (Y2H) [PMID 16189514]; TOLLIP (Y2H) [PMID 20936779]; RBPMS (IP) [PMID 16189514, 16713569]; DMRTB1 (IP) [PMID 16189514, 16713569]; ATN1 (IP) [PMID 16713569]; ESR2 [PMID 11875103]; RBFOX1 [PMID 16713569]; DAZAP2 (IP) [PMID 16189514, 16713569]; QKI (IP) [PMID 16713569]